Glycan: (Gal)2 (GalNAc)2 (GlcNAc)1 (Ser/Thr)1
KEGG glycan G05892

Properties:
  Mass: 933.9 (Ser/Thr)
  Composition: (Gal)2 (GalNAc)2 (GlcNAc)1 (Ser/Thr)1

Cross-references:
  CCSD
  GlyTouCan: G63286MF
  JCGGDB: JCGG-STR025233
